nickel chloride (part 1 of 2)
Rattus norvegicus, Comparative Toxicogenomics Database, MeSH C022838

Nickel chloride affects the expression of mRNA:
- Abtb1, Acly, Actn2, Adam17, Aifm1, Aifm2, Aipl1, Ak1, Akt2, Anapc4, Anapc7, Apbb1, Apbb2, Apbb3, Apc, Apex2, Araf, Arg1, Arhgef6, Asic2, Atm, Aurka, Bad, Bag1, Bag3, Bak1, Bax, Bbc3, Bcar3, Bcl10, Bcl2l1, Bcl2l10, Bcl2l13, Bcl2l2, Bcl3, Bcl6, Bex3, Bid, Bik, Birc3, Birc5, Bmf, Bok, Brinp2, Btg3, Bzw1, C7, C9, Calm1, Calm2, Camk2b, Camk2d, Camk2g, Card10, Card9, Casp2, Casp3, Casp6, Casp7, Casp8, Casp9, Ccnb1, Ccnc, Ccnd1, Ccne1, Ccnf, Ccng1, Ccng2, Ccnh, Cct2, Cct7, Cd3g, Cdc20, Cdc25a, Cdc25b, Cdc25c, Cdc27, Cdc37, Cdc37l1, Cdc7, Cdca2, Cdca5, Cdk11b, Cdk13, Cdk20, Cdk2ap1, Cdk4, Cdk5, Cdk6, Cdk9, Cdkn1a, Cdkn1b, Cdkn2a, Cdkn2b, Cdkn2c, Cdkn3, Cdt1, Cebpb, Cenpf, Cflar, Cidea, Cideb, Cit, Ciz1, Clk1, Col18a1, Commd5, Crk, Cse1l, Csnk1d, Csnk2a2, Csrnp1, Cstb, Ctcf, Cul1, Cul2, Cwf19l1, Cwf19l2, Dad1, Dap, Dap3, Daxx, Ddit3, Dlg5, Dlgap5, Dnajb13, Dnase1, Dnase1l3, Dnase2, Dnm2, Dst, Dstyk, Dtymk, E2f1, Eaf2, Egfr, Elk1, Eral1, Erbb3, Espl1, Faim, Fas, Fbxo2, Fem1b, Fgf1, Fgf2, Fgr, Fis1, Foxo3, Fzr1 (PMID 22546817)
- G6pd, Gadd45a, Gadd45b, Gadd45g, Gak, Gapdh, Gch1, Gdf5, Gmnn, Gnaq, Gsk3b, Haus1, Hcfc2, Hdac3, Hdac7, Hipk1, Hmox1, Hrk, Hspa9, Idh3b, Ifitm1, Igf2, Il10, Il18, Ilkap, Inpp5d, Isg15, Itm2b, Jak2, Jmjd6, Jund, Kat2b, Katna1, Klf10, Lcn2, Lgals7, Litaf, Lsp1, Lyn, Madd, Mafk, Map3k10, Map3k7, Map3k8, Mapk12, Mapk13, Mapk3, Mapk8ip1, Mapre1, Mcl1, Mcm5, Mcm6, Mdc1, Mdk, Mdm2, Mdm4, Men1, Mlh1, Mtch1, Mybl2, Mycl, Mycn, Mycs, Nek2, Nek3, Nf2, Nfkb1, Nfyc, Nlrc4, Nol3, Notch1, Nr2f6, Nradd, Ntn1, Nucks1, Nuf2, Pard6a, Parm1, Pdcd5, Pdcd6, Pdcd7, Pea15, Pelo, Pgf, Pidd1, Pik3r2, Plagl1, Plcb1, Plekhf1, Plg, Plk1, Plk2, Plk3, Plk4, Pmp22, Ppm1g, Ppp1r13b, Prdx2, Prkcd, Prkdc, Prok1, Psen1, Psmd1, Psmd8, Pttg1, Pycard, Rad1, Rad50, Ran, Rara, Ret, Rgs2, Ripk3, Rnd3, Rnf34, Rtn4, Sart1, Scn2a, Septin7, Serinc3, Sesn1, Sgk3, Sgpp1, Sgsm3, Sh3kbp1, Sirt2, Slc12a4, Smc3, Smpd3, Sod1, Son, Spag5, Sphk2, Sqstm1, Sugt1, Syvn1, Tada3, Tax1bp1, Tcf7, Tfpt, Tgfb1, Tgfb3, Thy1, Tia1, Tial1, Timp3, Tmbim6, Tnfrsf1a, Tnrc6b, Tp53 (PMID 22546817)
- Tradd, Trib3, Tsc2, Ttk, Tube1, Txnl1, Uchl1, Unc5a, Usp16, Vegfb, Vegfc, Vhl, Vwa5a, Wee1, Wwp2, Ywhah (PMID 22546817)
- Acsf2, Acsl1, Adm, Afp, Ak4, Akr1b15, Akr1d1, Aldh1b1, Aldh3a1, Amacr, Ampd3, Ankrd37, Anxa2, Apln, Arl6ip1, Asl, Atf3, Azgp1, Bcl2l11, Bcs1l, Bhlhe41, Bnip3, Bnip3l, Btd, C1s, C2cd4d, C3, C8b, Cbs, Ccdc181, Ccnj, Cdh17, Chd6, Chd7, Chsy1, Clcf1, Clcn4, Cln3, Clrn3, Col3a1, Cpt1a, Creb3l1, Cryab, Ctsc, Cxcl11, Cxcl9, Cyp27a1, Dapl1, Dbi, Dcxr, Ddit4, Depdc7, Deptor, Dhcr24, Dhodh, Dipk2a, Dpp7, Dusp1, Eeig2, Egln1, Egln3, Elovl6, Emp1, Enc1, Ero1a, Errfi1, Fabp1, Fam120c, Fasn, Fbln5, Fbxo30, Fgfbp3, Fkbp11, Flot1, Foxq1, Fstl3, G6pc1, Gas2, Gbe1, Gcat, Gclc, Gde1, Gjb1, Glrx, Gpr146, Gpx1, Grb14, Grn, Gusb, Gys1, Hadh, Hdc, Hexb, Higd1a, Hip1, Hmgcs2, Hmgn5, Hsd17b13, Hspb8, Id1, Ier3, Ifitm3, Ifrd1, Igfbpl1, Igtp, Jun, Kank4, Kctd15, Kdm3a, Klf5, Klf6, Kmt2a, Lef1, Lgals2, Loxl2, Maff, Map2k1, Map2k6, Mbl2, Mboat1, Mex3b, Mgarp, Mgll, Mix23, Mt1a, Mt2, Mtmr7, Mttp, Myc, Mycbp2, Nabp1, Nampt, Ndrg1, Ndrg2, Nfil3, Nme3, Nucb2, Ogdh, Olfml2a, P2ry2, P4ha1, P4ha2, Pank1, Pbld1, Pcgf5, Pclaf, Pctp, Pdia5, Pgm1, Phyh (PMID 22110744)
- Pik3c2g, Plpp3, Ppp1r3c, Psmb8, Ptgr1, Pvr, Pygl, Rab40b, Rad51, Rad52, Rfng, RGD1306474, Rgn, Rhob, Rint1, Riok3, Rlf, Rmdn2, Rnasek, Rnd1, Rnf113a1, Rnf217, Rrbp1, Samd4a, Scly, Sctr, Selenow, Serpind1, Serpine1, Slc17a3, Slc2a2, Slc30a1, Slc39a10, Slc39a4, Slc40a1, Slc4a2, Slc7a11, Slc7a7, Smtnl2, Snapc4, Sox4, Spc24, Sppl2a, Spsb2, St7l, Stard10, Stat1, Stbd1, Sult1a1, Sult1b1, Syne1, Tceal1, Tcf19, Tes, Tk1, Tm4sf20, Tmem106a, Tpi1, Tpmt, Trio, Ttr, Txnrd1, Tyms, Ube2l6, Ube2o, Usp9x, Vegfa, Vwa1, Wnk4, Xpnpep2, Zfand2a, Zfp330, Zfp292 (PMID 22110744)

Nickel chloride results in increased expression of mRNA:
- Abcc1, Gclm, Hmox1, Jmjd6, Ldha, Pdk1, Pgk1, Slc2a1, Sqstm1 (PMID 22110744)
- Egr1, Fn3k, Fos, Nmt2 (PMID 24619124)
- Bak1, Bid (PMID 21843586)
- ABCB1 (PMID 24448832)

Nickel chloride results in increased expression of protein:
- Bad, Bax (PMID 20391133)
- ABCB1 (PMID 24448832)
- Hspa8 (PMID 15736156)
- Sell (PMID 12028813)

Nickel chloride results in increased activity of protein:
- Casp3, Casp7, Casp9 (PMID 21843586)
- Gusb (PMID 12028813)

Nickel chloride results in decreased expression of mRNA:
- Chrnd, Galnt2 (PMID 24619124)
- Hao1 (PMID 22110744)

Nickel chloride results in decreased expression of protein:
- Bcl2, Bcl2l1 (PMID 20391133)

Nickel chloride results in increased phosphorylation of protein:
- Mapk8, Mapk9 (PMID 21843586)

Nickel chloride results in decreased activity of protein:
- Cat (PMID 25220231)

Nickel chloride results in increased cleavage of protein:
- Parp1 (PMID 21843586)

Interactions in context:
- ABCB1 protein results in decreased susceptibility to nickel chloride (PMID 24448832)
- alpha-Tocopherol inhibits the reaction [nickel chloride results in increased expression of ABCB1 protein] (PMID 24448832)
- fumonisin B1 inhibits the reaction [nickel chloride results in increased expression of ABCB1 protein] (PMID 24448832)
- nickel chloride inhibits the reaction [ADCYAP1 protein results in increased expression of SELENOT mRNA] (PMID 18198219)
- [sodium arsenite co-treated with Cadmium Chloride co-treated with lead acetate co-treated with Mercuric Chloride co-treated with chromium trioxide co-treated with nickel chloride co-treated with manganese chloride co-treated with ferric chloride] results in decreased expression of ALB protein (PMID 17657459)
- pyrazolanthrone inhibits the reaction [nickel chloride results in increased activity of CASP3 protein] (PMID 21843586)
- pyrazolanthrone inhibits the reaction [nickel chloride results in increased activity of CASP7 protein] (PMID 21843586)
- pyrazolanthrone inhibits the reaction [nickel chloride results in increased activity of CASP9 protein] (PMID 21843586)
- Fatty Acids, Omega-3 inhibits the reaction [[[nickel chloride results in increased abundance of Nickel] co-treated with [Cadmium Chloride results in increased abundance of Cadmium]] results in decreased activity of CAT protein] (PMID 31639282)
- Hydroxyapatites analog inhibits the reaction [nickel chloride results in decreased activity of CAT protein] (PMID 25220231)
- [[nickel chloride results in increased abundance of Nickel] co-treated with [Cadmium Chloride results in increased abundance of Cadmium]] results in decreased activity of CAT protein (PMID 31639282)
- [nickel chloride results in increased abundance of Nickel] which results in decreased activity of CAT protein (PMID 31639282)
- Fatty Acids, Omega-3 inhibits the reaction [[[nickel chloride results in increased abundance of Nickel] co-treated with [Cadmium Chloride results in increased abundance of Cadmium]] results in increased activity of GPT protein] (PMID 31639282)
- [[nickel chloride results in increased abundance of Nickel] co-treated with [Cadmium Chloride results in increased abundance of Cadmium]] results in increased activity of GPT protein (PMID 31639282)
- [nickel chloride results in increased abundance of Nickel] which results in increased activity of GPT protein (PMID 31639282)
- Fatty Acids, Omega-3 inhibits the reaction [[[nickel chloride results in increased abundance of Nickel] co-treated with [Cadmium Chloride results in increased abundance of Cadmium]] results in increased expression of IL1B protein] (PMID 31639282)
- [[nickel chloride results in increased abundance of Nickel] co-treated with [Cadmium Chloride results in increased abundance of Cadmium]] results in increased expression of IL1B protein (PMID 31639282)
- [nickel chloride results in increased abundance of Nickel] which results in increased expression of IL1B protein (PMID 31639282)
- nickel chloride inhibits the reaction [[Glucose co-treated with INS1 protein] results in increased secretion of LEP protein] (PMID 10780946)
- pyrazolanthrone inhibits the reaction [nickel chloride results in increased phosphorylation of MAPK8 protein] (PMID 21843586)
- pyrazolanthrone inhibits the reaction [nickel chloride results in increased phosphorylation of MAPK9 protein] (PMID 21843586)
- Fatty Acids, Omega-3 inhibits the reaction [[[nickel chloride results in increased abundance of Nickel] co-treated with [Cadmium Chloride results in increased abundance of Cadmium]] results in increased activity of MPO protein] (PMID 31639282)
- [[nickel chloride results in increased abundance of Nickel] co-treated with [Cadmium Chloride results in increased abundance of Cadmium]] results in increased activity of MPO protein (PMID 31639282)
- [nickel chloride results in increased abundance of Nickel] which results in increased activity of MPO protein (PMID 31639282)
- nickel chloride promotes the reaction [Adenosine Triphosphate results in increased activity of P2RX2 protein] (PMID 16190872)
- alpha-Tocopherol inhibits the reaction [nickel chloride results in increased cleavage of PARP1 protein] (PMID 24448832)
- fumonisin B1 inhibits the reaction [nickel chloride results in increased cleavage of PARP1 protein] (PMID 24448832)
- pyrazolanthrone inhibits the reaction [nickel chloride results in increased cleavage of PARP1 protein] (PMID 21843586)
- nickel chloride inhibits the reaction [Bucladesine results in increased expression of SELENOT mRNA] (PMID 18198219)
- Fatty Acids, Omega-3 inhibits the reaction [[[nickel chloride results in increased abundance of Nickel] co-treated with [Cadmium Chloride results in increased abundance of Cadmium]] results in increased expression of TNF protein] (PMID 31639282)
- [[nickel chloride results in increased abundance of Nickel] co-treated with [Cadmium Chloride results in increased abundance of Cadmium]] results in increased expression of TNF protein (PMID 31639282)
- [nickel chloride results in increased abundance of Nickel] which results in increased expression of TNF protein (PMID 31639282)

Effects on cell and tissue processes:
- Fatty Acids, Omega-3 inhibits the reaction [[[nickel chloride results in increased abundance of Nickel] co-treated with [Cadmium Chloride results in increased abundance of Cadmium]] results in increased alkaline phosphatase activity], in Serum (PMID 31639282)
- [[nickel chloride results in increased abundance of Nickel] co-treated with [Cadmium Chloride results in increased abundance of Cadmium]] results in increased alkaline phosphatase activity, in Serum (PMID 31639282)
- [nickel chloride results in increased abundance of Nickel] which results in increased alkaline phosphatase activity, in Serum (PMID 31639282)
- Fatty Acids, Omega-3 inhibits the reaction [[[[nickel chloride results in increased abundance of Nickel] co-treated with [Cadmium Chloride results in increased abundance of Cadmium]] affects creatinine metabolic process] which results in increased abundance of Creatinine], in Serum (PMID 31639282)
- [[nickel chloride results in increased abundance of Nickel] co-treated with [Cadmium Chloride results in increased abundance of Cadmium]] affects creatinine metabolic process, in Serum (PMID 31639282)
- [[[nickel chloride results in increased abundance of Nickel] co-treated with [Cadmium Chloride results in increased abundance of Cadmium]] affects creatinine metabolic process] which results in increased abundance of Creatinine, in Serum (PMID 31639282)
- [nickel chloride results in increased abundance of Nickel] which affects creatinine metabolic process, in Serum (PMID 31639282)
- [[nickel chloride results in increased abundance of Nickel] which affects creatinine metabolic process] which results in increased abundance of Creatinine, in Serum (PMID 31639282)
- nickel chloride affects erythrocyte differentiation, in Erythrocytes (PMID 21618677)
- Fatty Acids, Omega-3 inhibits the reaction [[[[nickel chloride results in increased abundance of Nickel] co-treated with [Cadmium Chloride results in increased abundance of Cadmium]] affects glutathione biosynthetic process] which results in decreased abundance of Glutathione], in Kidney (PMID 31639282)
- Fatty Acids, Omega-3 inhibits the reaction [[[[nickel chloride results in increased abundance of Nickel] co-treated with [Cadmium Chloride results in increased abundance of Cadmium]] affects glutathione biosynthetic process] which results in decreased abundance of Glutathione], in Liver (PMID 31639282)
- [[nickel chloride results in increased abundance of Nickel] co-treated with [Cadmium Chloride results in increased abundance of Cadmium]] affects glutathione biosynthetic process, in Kidney (PMID 31639282)
- [[nickel chloride results in increased abundance of Nickel] co-treated with [Cadmium Chloride results in increased abundance of Cadmium]] affects glutathione biosynthetic process, in Liver (PMID 31639282)
- [[[nickel chloride results in increased abundance of Nickel] co-treated with [Cadmium Chloride results in increased abundance of Cadmium]] affects glutathione biosynthetic process] which results in decreased abundance of Glutathione, in Kidney (PMID 31639282)
- [[[nickel chloride results in increased abundance of Nickel] co-treated with [Cadmium Chloride results in increased abundance of Cadmium]] affects glutathione biosynthetic process] which results in decreased abundance of Glutathione, in Liver (PMID 31639282)
- [nickel chloride results in increased abundance of Nickel] which affects glutathione biosynthetic process, in Kidney (PMID 31639282)
- [nickel chloride results in increased abundance of Nickel] which affects glutathione biosynthetic process, in Liver (PMID 31639282)
- [[nickel chloride results in increased abundance of Nickel] which affects glutathione biosynthetic process] which results in decreased abundance of Glutathione, in Kidney (PMID 31639282)
- [[nickel chloride results in increased abundance of Nickel] which affects glutathione biosynthetic process] which results in decreased abundance of Glutathione, in Liver (PMID 31639282)
- Fatty Acids, Omega-3 inhibits the reaction [[[nickel chloride results in increased abundance of Nickel] co-treated with [Cadmium Chloride results in increased abundance of Cadmium]] results in decreased glutathione peroxidase activity], in Liver (PMID 31639282)
- Hydroxyapatites analog inhibits the reaction [nickel chloride results in decreased glutathione peroxidase activity], in Liver (PMID 25220231)
- Hydroxyapatites analog inhibits the reaction [nickel chloride results in decreased glutathione peroxidase activity], in Kidney (PMID 25220231)
- Hydroxyapatites analog inhibits the reaction [nickel chloride results in decreased glutathione peroxidase activity], in Spleen (PMID 25220231)
- Hydroxyapatites analog inhibits the reaction [nickel chloride results in decreased glutathione peroxidase activity], in Erythrocytes (PMID 25220231)
- nickel chloride results in decreased glutathione peroxidase activity, in Liver (PMID 25220231)
- nickel chloride results in decreased glutathione peroxidase activity, in Kidney (PMID 25220231)
- nickel chloride results in decreased glutathione peroxidase activity, in Spleen (PMID 25220231)
- nickel chloride results in decreased glutathione peroxidase activity, in Erythrocytes (PMID 25220231)
- [[nickel chloride results in increased abundance of Nickel] co-treated with [Cadmium Chloride results in increased abundance of Cadmium]] results in decreased glutathione peroxidase activity, in Liver (PMID 31639282)
- [nickel chloride results in increased abundance of Nickel] which results in decreased glutathione peroxidase activity, in Liver (PMID 31639282)
- Fatty Acids, Omega-3 inhibits the reaction [[[nickel chloride results in increased abundance of Nickel] co-treated with [Cadmium Chloride results in increased abundance of Cadmium]] results in decreased glutathione transferase activity], in Liver (PMID 31639282)
